transmembrane
Organism: Homo sapiens
Source: GO_Intercell, locational category of intercellular communication

Members (1382):
, ABCA1, ABCA7, ABCC8, ABCC9, ACKR1, ACKR2, ACKR3, ACKR4, ACVR1, ACVR1B, ACVR1C, ACVR2A, ACVR2B, ACVRL1, ADCYAP1R1, ADGRA1, ADGRA2, ADGRA3, ADGRB1, ADGRB2, ADGRB3, ADGRD1, ADGRD2, ADGRE1, ADGRE2, ADGRE3, ADGRE4P, ADGRE5, ADGRF1, ADGRF2P, ADGRF3, ADGRF4, ADGRF5, ADGRG1, ADGRG2, ADGRG3, ADGRG4, ADGRG5, ADGRG6, ADGRG7, ADGRL1, ADGRL2, ADGRL3, ADGRL4, ADGRV1, ADORA1, ADORA2A, ADORA2B, ADORA3
ADRA1A, ADRA1B, ADRA1D, ADRA2A, ADRA2B, ADRA2C, ADRB1, ADRB2, ADRB3, AGER, AGTR1, AGTR2, AGTRAP, ALK, ALKAL1, ALKAL2, AMHR2, ANGPT4, ANTXR1, ANTXR2, ANTXRL, ANXA9, APLNR, AREG, AVPR1A, AVPR1B, AVPR2, AXL, B9D1, BCAM, BDKRB1, BDKRB2, BMPR1A, BMPR1B, BMPR2, BRS3, BTC, C17orf99, C3AR1, C5AR1, C5AR2, CACNG2, CACNG3, CACNG4, CACNG5, CACNG7, CACNG8, CALCR, CALCRL, CASR
CCKAR, CCKBR, CCR1, CCR10, CCR2, CCR3, CCR4, CCR5, CCR6, CCR7, CCR8, CCR9, CCRL2, CD14, CD160, CD200R1, CD247, CD27, CD300A, CD300C, CD300E, CD300H, CD300LB, CD300LD, CD300LF, CD300LG, CD3D, CD3E, CD3G, CD4, CD44, CD69, CD7, CD72, CD74, CD79A, CD79B, CDK5, CELSR1, CELSR2, CELSR3, CHMP6, CHRFAM7A, CHRM1, CHRM2, CHRM3, CHRM4, CHRM5, CHRNA1, CHRNA10
CHRNA2, CHRNA3, CHRNA4, CHRNA5, CHRNA6, CHRNA7, CHRNA9, CHRNB1, CHRNB2, CHRNB3, CHRNB4, CHRND, CHRNE, CHRNG, CLDN3, CLDN4, CLEC12A, CLEC1A, CLEC1B, CLEC2D, CLEC4A, CLEC4M, CMKLR1, CMKLR2, CNIH2, CNIH3, CNR1, CNR2, CNTFR, CR1, CR2, CRCP, CRH, CRHBP, CRHR1, CRHR2, CRIM1, CRLF1, CRLF2, CSF1R, CSF2RA, CSF2RB, CSF3R, CTSH, CX3CR1, CXCR1, CXCR2, CXCR3, CXCR4, CXCR5
CXCR6, CYSLTR1, CYSLTR2, DAPK1, DCC, DDR1, DDR2, DGKQ, DNER, DRD1, DRD2, DRD3, DRD4, DRD5, EBI3, EDA2R, EDAR, EDNRA, EDNRB, EFEMP1, EFNA3, EFNA4, EFNA5, EFNB2, EFNB3, EGF, EGFR, ELOVL4, ENG, EPGN, EPHA1, EPHA10, EPHA2, EPHA3, EPHA4, EPHA5, EPHA6, EPHA7, EPHA8, EPHB1, EPHB2, EPHB3, EPHB4, EPHB6, EPOR, ERBB2, ERBB3, ERBB4, EREG, ERRFI1
EVI2A, F2R, F2RL1, F2RL2, F2RL3, F3, FAS, FBXW7-AS1, FCAMR, FCER1A, FCER1G, FCER2, FCGR1A, FCGR1BP, FCGR2A, FCGR2B, FCGR2C, FCGR3A, FCGR3B, FCMR, FCRL1, FCRL2, FCRL3, FCRL4, FCRL5, FCRL6, FCRLA, FCRLB, FFAR1, FFAR2, FFAR3, FFAR4, FGFR1, FGFR2, FGFR3, FGFR4, FGFRL1, FLT1, FLT3, FLT4, FPR1, FPR2, FPR3, FSHR, FZD1, FZD10, FZD2, FZD3, FZD4, FZD5
FZD6, FZD7, FZD8, FZD9, GABBR1, GABBR2, GABRA1, GABRA2, GABRA3, GABRA4, GABRA5, GABRA6, GABRB1, GABRB2, GABRB3, GABRD, GABRE, GABRG1, GABRG2, GABRG3, GABRP, GABRQ, GABRR1, GABRR2, GABRR3, GAL, GALR1, GALR2, GALR3, GCGR, GFRA1, GFRA2, GFRA3, GFRA4, GFRAL, GHR, GHRHR, GHSR, GIPR, GLP1R, GLP2R, GLRA1, GLRA2, GLRA3, GLRB, GNAT2, GNRHR, GNRHR2, GP1BA, GP1BB
GP6, GPBAR1, GPER1, GPR101, GPR119, GPR12, GPR132, GPR135, GPR139, GPR141, GPR142, GPR143, GPR146, GPR148, GPR149, GPR15, GPR150, GPR151, GPR152, GPR153, GPR156, GPR157, GPR158, GPR160, GPR161, GPR162, GPR17, GPR171, GPR173, GPR174, GPR176, GPR179, GPR18, GPR182, GPR183, GPR19, GPR20, GPR21, GPR22, GPR25, GPR26, GPR27, GPR3, GPR31, GPR32, GPR32P1, GPR33, GPR34, GPR35, GPR37
GPR37L1, GPR39, GPR4, GPR42, GPR45, GPR50, GPR52, GPR55, GPR6, GPR61, GPR62, GPR63, GPR65, GPR68, GPR75, GPR78, GPR82, GPR83, GPR84, GPR85, GPR87, GPR88, GPRC5A, GPRC5B, GPRC5C, GPRC5D, GPRC6A, GREM1, GRIA1, GRIA2, GRIA3, GRIA4, GRID1, GRID2, GRIK1, GRIK2, GRIK3, GRIK4, GRIK5, GRIN1, GRIN2A, GRIN2B, GRIN2C, GRIN2D, GRIN3A, GRIN3B, GRM1, GRM2, GRM3, GRM4
GRM5, GRM6, GRM7, GRM8, GRPR, HAVCR2, HBEGF, HCAR1, HCAR2, HCAR3, HCRTR1, HCRTR2, HJV, HLA-DOA, HLA-DOB, HLA-DPA1, HLA-DQA1, HLA-DQA2, HLA-DQB1, HLA-DQB2, HLA-DRA, HLA-DRB1, HLA-DRB3, HMCN2, HPGD, HRH1, HRH2, HRH3, HRH4, HSPA1A, HTR1A, HTR1B, HTR1D, HTR1E, HTR1F, HTR2A, HTR2B, HTR2C, HTR3A, HTR3B, HTR3C, HTR3D, HTR3E, HTR4, HTR5A, HTR6, HTR7, ICAM1, IFNAR1, IFNAR2
IFNGR1, IFNGR2, IFNLR1, IGF1, IGF1R, IGF2, IGF2R, IGSF6, IL10RA, IL10RB, IL11RA, IL12B, IL12RB1, IL12RB2, IL13RA1, IL13RA2, IL15RA, IL17RA, IL17RB, IL17RC, IL17RD, IL17RE, IL17REL, IL18R1, IL18RAP, IL1R1, IL1R2, IL1RAP, IL1RAPL2, IL1RL1, IL1RL2, IL20RA, IL20RB, IL21R, IL22RA1, IL22RA2, IL23R, IL27RA, IL2RA, IL2RB, IL2RG, IL31RA, IL3RA, IL4R, IL5RA, IL6R, IL6ST, IL7R, IL9R, INPP5K
INSR, INSRR, INTS6, ITGA11, ITGA2, ITGAL, ITGB2, KCTD16, KDR, KIR2DL4, KIR2DS1, KIR2DS2, KIR2DS5, KIR3DL1, KIR3DS1, KISS1R, KIT, KLRB1, KLRC1, KLRC2, KLRC3, KLRC4, KLRD1, KLRF1, KLRK1, KREMEN1, KREMEN2, L1CAM, LAG3, LANCL1, LEPR, LGR4, LGR5, LGR6, LHCGR, LIFR, LILRA1, LILRA2, LILRA3, LILRA4, LILRA5, LILRA6, LILRB1, LILRB2, LILRB3, LILRB4, LILRB5, LMBR1, LMBR1L, LPAR1
LPAR2, LPAR3, LPAR4, LPAR5, LPAR6, LRP5, LRP6, LRP8, LTB4R, LTB4R2, LTBP1, LTBP4, LTK, LY6E, LY6G6D, LY6H, LY6S, LYNX1, LYPD1, LYPD6, LYPD6B, LYVE1, M6PR, MARCO, MAS1, MAS1L, MC1R, MC2R, MC3R, MC4R, MC5R, MCHR1, MCHR2, MERTK, MET, MILR1, MINK1, MLNR, MPL, MR1, MRC1, MRGPRD, MRGPRE, MRGPRF, MRGPRG, MRGPRX1, MRGPRX2, MRGPRX3, MRGPRX4, MST1R
MTNR1A, MTNR1B, MUSK, MYOT, NCR2, NFAM1, NGF, NGFR, NLRP6, NMBR, NMUR1, NMUR2, NOTCH1, NPBWR1, NPBWR2, NPC1, NPFFR1, NPFFR2, NPR1, NPR3, NPSR1, NPY, NPY1R, NPY2R, NPY4R, NPY4R2, NPY5R, NPY6R, NRG1, NRG3, NRP1, NRP2, NRXN2, NTRK1, NTRK2, NTRK3, NTSR1, NTSR2, OPN1LW, OPN1MW, OPN1MW2, OPN1MW3, OPN1SW, OPN3, OPN4, OPN5, OPRD1, OPRK1, OPRL1, OPRM1
OR10A2, OR10A3, OR10A4, OR10A5, OR10A6, OR10A7, OR10AC1, OR10AD1, OR10AG1, OR10C1, OR10D3, OR10D4P, OR10G2, OR10G3, OR10G4, OR10G6, OR10G7, OR10G8, OR10G9, OR10H1, OR10H2, OR10H3, OR10H4, OR10H5, OR10J1, OR10J3, OR10J4, OR10J5, OR10J6P, OR10K1, OR10K2, OR10P1, OR10Q1, OR10R2, OR10S1, OR10T2, OR10V1, OR10W1, OR10X1, OR10Z1, OR11A1, OR11G2, OR11H1, OR11H12, OR11H2, OR11H4, OR11H6, OR11H7, OR11L1, OR12D1
OR12D2, OR12D3, OR13A1, OR13C2, OR13C3, OR13C4, OR13C5, OR13C6P, OR13C7, OR13C8, OR13C9, OR13D1, OR13F1, OR13G1, OR13H1, OR13J1, OR14A16, OR14A2, OR14C36, OR14I1, OR14J1, OR14K1, OR14L1, OR1A1, OR1A2, OR1B1, OR1C1, OR1D2, OR1D4, OR1D5, OR1E1, OR1E2, OR1E3, OR1F1, OR1F12P, OR1F2P, OR1G1, OR1I1, OR1J1, OR1J2, OR1J4, OR1K1, OR1L1, OR1L3, OR1L4, OR1L6, OR1L8, OR1M1, OR1N1, OR1N2
OR1P1, OR1Q1, OR1S1, OR1S2, OR2A1, OR2A12, OR2A14, OR2A2, OR2A25, OR2A4, OR2A5, OR2A7, OR2AE1, OR2AG1, OR2AG2, OR2AJ1, OR2AK2, OR2AP1, OR2AT4, OR2B11, OR2B2, OR2B3, OR2B6, OR2B8, OR2C1, OR2C3, OR2D2, OR2D3, OR2F1, OR2F2, OR2G2, OR2G3, OR2G6, OR2H1, OR2H2, OR2I1, OR2J1, OR2J2, OR2J3, OR2K2, OR2L13, OR2L2, OR2L3, OR2L5, OR2L8, OR2M2, OR2M3, OR2M4, OR2M5, OR2M7
OR2S2, OR2T1, OR2T10, OR2T11, OR2T12, OR2T2, OR2T27, OR2T29, OR2T3, OR2T33, OR2T34, OR2T35, OR2T4, OR2T5, OR2T6, OR2T7, OR2T8, OR2V1, OR2V2, OR2W1, OR2W3, OR2W5P, OR2W6P, OR2Y1, OR2Z1, OR3A1, OR3A2, OR3A3, OR3A4P, OR4A15, OR4A16, OR4A47, OR4A4P, OR4A5, OR4A8, OR4B1, OR4C11, OR4C12, OR4C13, OR4C15, OR4C16, OR4C3, OR4C45, OR4C46, OR4C5, OR4C6, OR4D1, OR4D10, OR4D11, OR4D2
OR4D5, OR4D6, OR4D9, OR4E1, OR4E2, OR4F15, OR4F17, OR4F21, OR4F3, OR4F4, OR4F5, OR4F6, OR4K1, OR4K13, OR4K14, OR4K15, OR4K17, OR4K2, OR4K3, OR4K5, OR4L1, OR4M1, OR4M2, OR4M2B, OR4N2, OR4N4, OR4N4C, OR4N5, OR4P4, OR4Q2, OR4Q3, OR4S1, OR4S2, OR4X1, OR4X2, OR51A2, OR51A4, OR51A7, OR51B2, OR51B4, OR51B5, OR51B6, OR51C1, OR51D1, OR51E1, OR51E2, OR51F1, OR51F2, OR51G1, OR51G2
OR51H1, OR51I1, OR51I2, OR51J1, OR51L1, OR51M1, OR51Q1, OR51S1, OR51T1, OR51V1, OR52A1, OR52A4P, OR52A5, OR52B2, OR52B4, OR52B6, OR52D1, OR52E1, OR52E2, OR52E4, OR52E5, OR52E6, OR52E8, OR52H1, OR52I1, OR52I2, OR52J3, OR52K1, OR52K2, OR52L1, OR52L2P, OR52M1, OR52N1, OR52N2, OR52N4, OR52N5, OR52P1, OR52R1, OR52W1, OR52Z1P, OR56A1, OR56A3, OR56A4, OR56A5, OR56B1, OR56B2, OR56B4, OR5A1, OR5A2, OR5AC1
OR5AC2, OR5AK2, OR5AK3P, OR5AL1, OR5AN1, OR5AP2, OR5AR1, OR5AS1, OR5AU1, OR5B12, OR5B17, OR5B2, OR5B21, OR5B3, OR5BS1, OR5C1, OR5D13, OR5D14, OR5D16, OR5D18, OR5F1, OR5G3, OR5H1, OR5H14, OR5H15, OR5H2, OR5H6, OR5H8, OR5I1, OR5J2, OR5K1, OR5K2, OR5K3, OR5K4, OR5L1, OR5L2, OR5M1, OR5M10, OR5M11, OR5M3, OR5M8, OR5M9, OR5P2, OR5P3, OR5T1, OR5T2, OR5T3, OR5V1, OR5W2, OR6A2
OR6B1, OR6B2, OR6B3, OR6C1, OR6C2, OR6C3, OR6C4, OR6C6, OR6C65, OR6C68, OR6C70, OR6C74, OR6C75, OR6C76, OR6F1, OR6J1, OR6K2, OR6K3, OR6K6, OR6M1, OR6N1, OR6N2, OR6P1, OR6Q1, OR6S1, OR6T1, OR6V1, OR6X1, OR6Y1, OR7A10, OR7A17, OR7A2P, OR7A5, OR7C1, OR7C2, OR7D2, OR7D4, OR7E24, OR7G1, OR7G2, OR7G3, OR8A1, OR8B12, OR8B2, OR8B3, OR8B4, OR8B8, OR8D1, OR8D2, OR8D4
OR8G1, OR8G2P, OR8G3, OR8G5, OR8H1, OR8H2, OR8H3, OR8I2, OR8J1, OR8J2, OR8J3, OR8K1, OR8K3, OR8K5, OR8S1, OR8U1, OR8U3, OR8U8, OR8U9, OR9A1P, OR9A2, OR9A4, OR9G1, OR9G4, OR9G9, OR9H1, OR9I1, OR9K2, OR9Q1, OR9Q2, OSCAR, OSMR, OXER1, OXGR1, OXTR, P2RX1, P2RX2, P2RX3, P2RX4, P2RX5, P2RX6, P2RX7, P2RY1, P2RY10, P2RY11, P2RY12, P2RY13, P2RY14, P2RY2, P2RY4
P2RY6, P2RY8, PATE1, PATE4, PAX8, PDGFRA, PDGFRB, PDGFRL, PECAM1, PIGR, PKD1, PKD1L3, PKD2L1, PLXNA1, PLXNA2, PLXNA3, PLXNA4, PLXNB1, PLXNB2, PLXNB3, PLXNC1, PLXND1, PPARG, PRLHR, PRLR, PROKR1, PROKR2, PRRT1, PSCA, PTAFR, PTCH1, PTCH2, PTGDR, PTGDR2, PTGER1, PTGER2, PTGER3, PTGER4, PTGFR, PTGIR, PTH1R, PTH2R, PTK7, PTPN6, PTPRA, PTPRB, PTPRC, PTPRD, PTPRE, PTPRF
PTPRG, PTPRH, PTPRK, PTPRM, PTPRN2, PTPRO, PTPRR, PTPRT, PTPRU, PTPRZ1, QRFPR, RAMP1, RAMP2, RAMP3, RET, RGR, RHO, ROBO1, ROBO2, ROR1, ROR2, RORB, ROS1, RRH, RTN4R, RXFP1, RXFP2, RXFP3, RXFP4, RYK, S1PR1, S1PR2, S1PR3, S1PR4, S1PR5, SCARB2, SCARF1, SCN7A, SCTR, SELE, SEMA4D, SHISA7, SIGLEC8, SIGMAR1, SLAMF1, SLC22A17, SLC39A9, SLURP1, SLURP2, SMO
SNX6, SOCS4, SOCS5, SORCS1, SORCS2, SORCS3, SORL1, SORT1, SOSTDC1, SPDYE11, SPHK1, SPHK2, SPN, SSTR1, SSTR2, SSTR3, SSTR4, SSTR5, SUCNR1, TAAR1, TAAR2, TAAR3P, TAAR5, TAAR6, TAAR8, TAAR9, TACR1, TACR2, TACR3, TAPT1, TAS1R1, TAS1R2, TAS1R3, TAS2R1, TAS2R10, TAS2R13, TAS2R14, TAS2R16, TAS2R19, TAS2R2, TAS2R20, TAS2R3, TAS2R30, TAS2R31, TAS2R33, TAS2R36, TAS2R38, TAS2R39, TAS2R4, TAS2R40
TAS2R41, TAS2R42, TAS2R43, TAS2R45, TAS2R46, TAS2R5, TAS2R50, TAS2R60, TAS2R7, TAS2R8, TAS2R9, TBXA2R, TEK, TGFA, TGFBR1, TGFBR2, TGFBR3, TGFBR3L, THBD, TIE1, TLR1, TLR10, TLR2, TLR3, TLR4, TLR5, TLR6, TM2D1, TMEM35A, TMEM63A, TMEM63B, TMEM63C, TMIGD3, TNF, TNFRSF10A, TNFRSF10B, TNFRSF10C, TNFRSF10D, TNFRSF11A, TNFRSF14, TNFRSF18, TNFRSF19, TNFRSF1A, TNFRSF1B, TNFRSF25, TNFRSF4, TNFRSF8, TPRA1, TREM1, TREM2
TREML1, TRGC2, TRHR, TRPA1, TRPV1, TRPV4, TSG101, TSHR, TSPAN12, TYRO3, UNC5A, UNC5B, UNC5C, UNC5CL, UNC5D, UTS2R, VEGFA, VIPR1, VIPR2, VLDLR, VN1R1, VN1R17P, VN1R2, VN1R3, VN1R4, VN1R5, VPS25, XCR1, ZACN, ZFYVE28, ZGPAT, ZNF219